D-alanine biosynthesis in Peribacillus psychrosaccharolyticus (Bacillus psychrosaccharolyticus)

Class: Amino-acid biosynthesis

Sub-pathway: D-alanine from L-alanine
Step 1 of 1: Alanine racemase, gene alr, UniProt Q9S5V6, EC 5.1.1.1
  L-alanine = D-alanine [RHEA:20249] PMID:10080917
  Cofactors: pyridoxal 5'-phosphate
  Function: Catalyzes the interconversion of L-alanine and D-alanine. Does not act on other amino acids.
  Evidence for the pathway: by sequence model
